Reaction: 1-Methylnaphthalene + Oxygen + NADH + H+ <=> 1-Hydroxymethylnaphthalene + NAD+ + H2O
KEGG reaction R06916

[Equation]
1-Methylnaphthalene + Oxygen + NADH + H+ <=> 1-Hydroxymethylnaphthalene + NAD+ + H2O

[Compounds]
  H2O (C00001, H2O)
  NAD+ (C00003, C21H28N7O14P2)
  NADH (C00004, C21H29N7O14P2)
  Oxygen (C00007, O2)
  H+ (C00080, H)
  1-Methylnaphthalene (C14082, C11H10)
  1-Hydroxymethylnaphthalene (C14089, C11H10O)

[Substrate-product pairs]
  NAD+ / NADH (RC00001)
  1-Methylnaphthalene / 1-Hydroxymethylnaphthalene (RC00269)

[Pathways]
  Naphthalene degradation (map00626)
  Microbial metabolism in diverse environments (map01120)
  Degradation of aromatic compounds (map01220)

[Enzymes]
  (EC 1.14.13.-)

[Comment]
  1-methylnaphthalene hydroxylase
